Possible Homo sapiens genes, matched automatically to the figure's text: PTEN, TSC1, TSC2

Caption: Overview of PI3K/AKT/ mTOR signaling pathway.Source: Reprinted from “PI3K Pathway in Cancer,” by BioRender.com (2024). Retrieved from https://app.biorender.com/biorender-templates
Paper: Inhibition of the PI3K/AKT/mTOR pathway in pancreatic cancer: is it a worthwhile endeavor?. Al Jarroudi Ouissam, et al. Ther Adv Med Oncol. 2024;16(NA). PMC11468005, F1
Pathway figure: PI3K/AKT/ mTOR signaling pathway
